Caption: Schematic design and application of intelligent responsive materials. (a) Schematic illustration of the generic methodology for fabricating protamine-releasing material PA-AZO-SDS for rapid hemostasis. Reproduced with permission [84]. Copyright 2024, Elsevier. (b) Schematic illustration of the preparation of hemostatic PLPS particles (mechanism of procoagulant surfaces) and thermoresponsive F127-PLPS gels for versatile hemostatic applications. Reproduced with permission [85]. Copyright 2023, John Wiley & Sons. (c) Schematics of the hydro-sensitive, in situ ultrafast physical self-gelatinizing, red blood cell–strengthened ColTA hemostatic adhesive with antibiosis and immunoregulation properties for wound repair. Reproduced with permission [86]. Copyright 2023, John Wiley & Sons. (d) Schematic illustration of the microwave-assisted synthesis of crosslinked ureido chitosan. Reproduced with permission [87]. Copyright 2024, Elsevier. (e) Extrinsic coagulation system based on the cell surface and intrinsic coagulation pathway based on the inorganic material surface. Reproduced with permission [88]. Copyright 2024, American Chemical Society. PA-AZO-SDS protamine with an azobenzene-containing surfactant, TA tannic acid
Paper: Advances in hemostatic biomaterials: biomimetic strategies, nanotechnology, and smart therapeutics. Minrui Ji, et al. Burns Trauma. 2026;14(NA). PMC13278784, F4
Pathway figure: Schematic design and application of intelligent responsive materials
